Regulon: speF regulon
Species: Rhizobium sp. NGR234
Database: RegPrecise 3
Biological process: Ornithine degradation
Regulator family: RF00518
Regulog: speF - Rhizobiales
Regulator type: RNA regulatory element
Size: 1 genes in 1 operons
Method: comparative genomics reconstruction; positions are relative to the first gene's start codon

Regulated operons:
- speF. Element: CCTTGCCCAAAGTCG... at -406 (score 312.9). Genes: speF (NGR_c29260): Ornithine decarboxylase (EC 4.1.1.17) / Arginine decarboxylase (EC 4.1.1.19).
